Epcam (MGI:MGI:106653)
Organism: Mus musculus
Type: Gene Ontology causal activity model

Other statements:
- Epcam (located in apical plasma membrane) [sequence similarity: PMID 18025791]
- Epcam (located in basolateral plasma membrane) [sequence similarity: PMID 18025791]
- Epcam (located in cell surface) [direct assay: PMID 17599412]